MNXR99699: (Gal)3 (Glc)1 (GlcNAc)1 (LFuc)2 (Cer)1 exchange

Reaction: (Gal)3 (Glc)1 (GlcNAc)1 (LFuc)2 (Cer)1 [side 1] = (Gal)3 (Glc)1 (GlcNAc)1 (LFuc)2 (Cer)1 [side 2]
Mass and charge balanced. Transport between compartments.
Compounds:
- (Gal)3 (Glc)1 (GlcNAc)1 (LFuc)2 (Cer)1 (MNXM163060; biggM:fucgalfucgalacglcgalgluside_cho)

The same reaction in each source database:
- BiGG EX_fucgalfucgalacglcgalgluside_cho_e ((Gal)3 (Glc)1 (GlcNAc)1 (LFuc)2 (Cer)1 exchange): (Gal)3 (Glc)1 (GlcNAc)1 (LFuc)2 (Cer)1 [model boundary] = (Gal)3 (Glc)1 (GlcNAc)1 (LFuc)2 (Cer)1 [extracellular]
- BiGG FUCGALFUCGALACGLCGALGLUSIDEte_cho (Blood group intracellular transport): (Gal)3 (Glc)1 (GlcNAc)1 (LFuc)2 (Cer)1 [cytosol] = (Gal)3 (Glc)1 (GlcNAc)1 (LFuc)2 (Cer)1 [extracellular]
- BiGG FUCGALFUCGALACGLCGALGLUSIDEtg_cho (Blood group intracellular transport): (Gal)3 (Glc)1 (GlcNAc)1 (LFuc)2 (Cer)1 [cytosol] = (Gal)3 (Glc)1 (GlcNAc)1 (LFuc)2 (Cer)1 [Golgi]
